chitobiose degradation

Source: MetaCyc pathway diagram

Identifier: PWY0-1309

Processes:
1. N,N'-diacetylchitobiose 6'-phosphate + H2O => acetate + N-monoacetylchitobiose 6'-phosphate
   catalysed by: ChbG
2. H2O + N-monoacetylchitobiose 6'-phosphate => D-glucosamine + N-acetyl-D-glucosamine 6-phosphate
   catalysed by: ChbF
